Organism: Homo sapiens
Source: CORUM
Cell line: HEK293 cells
Purification: coimmunoprecipitation; tandem affinity purification
Reference: PMID 20864041

Subunits (2):
- TRIM27 (tripartite motif containing 27): Zinc finger protein RFP
- MAGEL2 (MAGE family member L2): MAGE-like protein 2

Complex: MAGEL2-TRIM27 complex
Functions: ubiquitin ligase complex
Disease: Truncating mutations of MAGEL2 cause Prader-Willi phenotypes and autism (PMID: 24076603).
